Reaction: UDP-D-galactose + alpha-L-Fucosyl-1,2-beta-D-galactosyl-1-p-nitrophenyl <-> UDP + alpha-D-Galactosyl-1,3-alpha-L-fucosyl-1,2-beta-D-galactosyl-1-p-nitrophenyl (SABIO-RK)

Dictyostelium discoideum: fucosylgalactoside 3-alpha-galactosyltransferase (EC 2.4.1.37), agtA (Q54RP0). Source: Specificity of a soluble UDP-galactose: fucoside alpha1,3-galactosyltransferase that modifies the cytoplasmic glycoprotein Skp1 in Dictyostelium (PMID 15123660).
  UDP-D-galactose + alpha-L-Fucosyl-1,2-beta-D-galactosyl-1-p-nitrophenyl => UDP + alpha-D-Galactosyl-1,3-alpha-L-fucosyl-1,2-beta-D-galactosyl-1-p-nitrophenyl; rate law Michaelis-Menten; pH 7.4, 22 °C; concentration(UDP-D-galactose) 1e-06 to 5e-06 M, Km(alpha-L-Fucosyl-1,2-beta-D-galactosyl-1-p-nitrophenyl) 0.00082 M, Vmax 1.25e-08 M s^-1